EC 2.7.2.16: 2-phosphoglycerate kinase (BRENDA)
MetaCyc pathways: cyclic 2,3-bisphosphoglycerate biosynthesis

Lehmacher, A.; Vogt, A.B.; Hensel, R. Biosynthesis of cyclic 2,3-diphosphoglycerate. Isolation and characterization of 2-phosphoglycerate kinase and cyclic 2,3-diphosphoglycerate synthetase from Methanothermus fervidus (1990), FEBS Lett., 272, 94-98 .
Organisms: Methanothermus fervidus, Methanothermus fervidus ATCC 43054
Protein: pgk2 (Q49156) [Methanothermus fervidus, Methanothermus fervidus ATCC 43054]
Substrates and products: ATP + 2-phospho-D-glycerate -> ADP + 2,3-diphospho-D-glycerate [Methanothermus fervidus, Methanothermus fervidus ATCC 43054]
Metals and ions: K+ (0.3 M, 1.4fold stimulation) [Methanothermus fervidus]; Mg2+ (required, 8% residual activity in absence of Mg2+) [Methanothermus fervidus]
Inhibitors (-): EDTA (5 mM, almost complete inhibition) [Methanothermus fervidus]
KM: 2.7 mM for ATP (pH 7.5, 75°C) [Methanothermus fervidus]
kcat: 108 s-1 for ATP (pH 7.5, 75°C) [Methanothermus fervidus]
Specific activity: 200 µmol/min/mg (pH 7.5, 75°C) [Methanothermus fervidus]
Subunits: multimer (x * 32500, SDS-PAGE) [Methanothermus fervidus]
Molecular weight: 1400000 Da (gel filtration) [Methanothermus fervidus]
pH optimum: 6-8 [Methanothermus fervidus]
Temperature optimum: 7 °C [Methanothermus fervidus]
Names used: 2PGK [Methanothermus fervidus]

Lehmacher, A.; Hensel, R. Cloning, sequencing and expression of the gene encoding 2-phosphoglycerate kinase from Methanothermus fervidus (1994), Mol. Gen. Genet., 242, 163-168 .
Organisms: Methanothermus fervidus, Methanothermus fervidus ATCC 43054
Protein: pgk2 (Q49156) [Methanothermus fervidus, Methanothermus fervidus ATCC 43054]
Substrates and products: ATP + 2-phospho-D-glycerate -> ADP + 2,3-diphospho-D-glycerate [Methanothermus fervidus, Methanothermus fervidus ATCC 43054]
KM: 0.5 mM for 2-phospho-D-glycerate (pH 7.5, 75°C) [Methanothermus fervidus]; 2.7 mM for ATP (pH 7.5, 75°C) [Methanothermus fervidus]
Specific activity: 200 µmol/min/mg (pH 7.5, 75°C) [Methanothermus fervidus]
Subunits: x * 35040, caculated from sequence [Methanothermus fervidus]
Cloning: expression in Escherichia coli [Methanothermus fervidus]
Names used: PGK2 [Methanothermus fervidus]